Regulated entity: CTSS
Type: protein
Organism: Homo sapiens
Identifier: P25774
Protein name: Cathepsin S

Curated causal relations that act on it:
1. TFE3 (Transcription factor E3) increases the expression of CTSS by transcriptional regulation (indirect).
  Evidence (PMID 24448649): Overexpression of TFE3 in ARPE-19 cells increased the mRNA abundance of 16 of the 17 genes tested, including those encoding several subunits of the v-ATPase (ATP6V0B1, ATP6V0D1, ATP6V0D2, and ATP6V1C1), lysosomal transmembrane proteins (CD63, CLCN7, CLCN3, LAMP1, and MCOLN1), and lysosomal hydrolases (GAA, GBA, GLA, CTSA, CTSD, CTSF, CTSS, and HEXA) (Fig. 5A). Western blotting confirmed the increase in several lysosomal proteins including LAMP1, RagC (encoded by RRAGC), cathepsin D (encoded by CTSD), and ATP6V1C1 in TFE3-overexpressing cells (fig. S5A).